MNXR206441: reaction in the MetaNetX namespace

Reaction: prostaglandin I2(1-) [side 1] = prostaglandin I2(1-) [side 2]
Mass and charge balanced. Transport between compartments.
Compounds:
- prostaglandin I2(1-) (MNXM1560735; vmhM:prostgi2), C20H31O5, charge -1, SMILES CCCCC[C@H](O)/C=C\[C@@H]1[C@H]2C/C(=C/CCCC(=O)[O-])O[C@H]2C[C@H]1O

The same reaction in each source database:
- VMH PROSTGI2tr: prostaglandin I2(1-) [cytosol] => prostaglandin I2(1-) [endoplasmic reticulum]
- VMH r2369: prostaglandin I2(1-) [extracellular] => prostaglandin I2(1-) [cytosol]
